Modifications of host cell translation and stress response by DENV infection
Flavivirus Infection Uncouples Translation Suppression from Cellular Stress Responses. Hanna Roth, et al. mBio. 2017 Jan-Feb;8(1):e02150-16. PMC5225315, F7

Modifications of host cell translation and stress response by DENV infection. Early in DENV infection, host cell translation is repressed. While assembly of the preinitiation complex and translation elongation remain unaffected, translation initiation is stalled after association of the 60S ribosomal subunit with cellular mRNA (monosomal RNA) (red blunted arrows). Interestingly, DENV infection activates the p38α-Mnk1 pathway, resulting in the phosphorylation of eIF4E (green arrows). While eIF4E phosphorylation does not account for DENV-induced translation repression, it might regulate the selective translation of specific mRNA subsets (green dashed arrow). DENV genome replication occurs through dsRNA intermediates that are sensed by PKR, leading to PKR autophosphorylation and activation (green arrow). However, the downstream phosphorylation of eIF2α, a direct target of the activated PKR, is inhibited as well as the assembly of both eIF2α-dependent and -independent SGs (red blunt-ended arrows). Altogether, during DENV infection translation suppression is uncoupled from the activation of the stress response.
